Data on one enzyme class from the literature (BRENDA)
Reaction: 2-(1,2-epoxy-1,2-dihydrophenyl)acetyl-CoA = 2-oxepin-2(3H)-ylideneacetyl-CoA

Ismail, W.; El-Said Mohamed, M.; Wanner, B.; Datsenko, K.; Eisenreich, W.; Rohdich, F.; Bacher, A.; Fuchs, G. Functional genomics by NMR spectroscopy: Phenylacetate catabolism in Escherichia coli (2003), Eur. J. Biochem., 270, 3047-3054.
Organisms: Escherichia coli
Function: physiological function (mutants with a deletion of paaG gene are unable to grow on phenylacetate as carbon source. Incubation of a paaG mutant with [U-13C8]phenylacetate yields ring-1,2-dihydroxy-1,2-dihydrophenylacetyl lactone. The paaG mutant also converts phenylacetate into ortho-hydroxyphenylacetate, a dead end product of phenylacetate catabolism. The catabolic pathway of phenylacetate involves CoA thioesters. Phenylacetyl-CoA is attacked by a ring-oxygenase/reductase, PaaABCDE proteins, generating a hydroxylated and reduced derivative of phenylacetyl-CoA. The intermediate CoA ester is further metabolized in a complex reaction sequence comprising enoyl-CoA isomerization/hydration, nonoxygenolytic ring opening, and dehydrogenation catalyzed by the PaaG and PaaZ proteins)

Teufel, R.; Mascaraque, V.; Ismail, W.; Voss, M.; Perera, J.; Eisenreich, W.; Haehnel, W.; Fuchs, G. Bacterial phenylalanine and phenylacetate catabolic pathway revealed (2010), Proc. Natl. Acad. Sci. USA, 107, 14390-14395.
Organisms: Pseudomonas sp., Pseudomonas sp. Y2
Substrates and products: 2-(1,2-epoxy-1,2-dihydrophenyl)acetyl-CoA -> 2-oxepin-2(3H)-ylideneacetyl-CoA (enzyme acts as a ring 1,2-epoxyphenylacetyl-CoA isomerase forming oxepin-CoA. It mediates the formation and stabilization of the enolate form by abstracting a proton from the side chain at C2 of ring 1,2-epoxyphenylacetyl-CoA. Addition of the abstracted proton to C8, which becomes C4, of the ring leads to a rearrangement of the double bonds and results in a C-C cleavage of the two epoxy-C-O bonds, yielding the oxepin) [Pseudomonas sp., Pseudomonas sp. Y2]

Kichise, T.; Hisano, T.; Takeda, K.; Miki, K. Crystal structure of phenylacetic acid degradation protein PaaG from Thermus thermophilus HB8 (2009), Proteins, 76, 779-786.
Organisms: Thermus thermophilus, Thermus thermophilus HB8 / ATCC 27634 / DSM 579
Substrates and products: enzyme may undergo isomerization or a ring-opening reaction via a Delta3,Delta2-enoyl-CoA isomerase-like mechanism [Thermus thermophilus, Thermus thermophilus HB8 / ATCC 27634 / DSM 579]
Crystal structure: to 1.85 A resolution. Enzyme consists of three identical subunits related by local three-fold symmetry. The monomer is comprised of a spiral and a helical domain with a fold characteristic of the crotonase superfamily. A putative active site residue, Asp136, is situated in an active site cavity and surrounded by several hydrophobic and hydrophilic residues. The active site cavity is sufficiently large to accommodate a ring substrate. Two conformations are observed for helix H2 located adjacent to the active site. Helix H2 is kinked at Asn81 in two subunits, whereas it is kinked at Leu77 in the other subunit, and the side chain of Tyr80 is closer to Asp136. This indicates that catalytic reaction of PaaG may proceed with large conformational changes at the active site [Thermus thermophilus]

Grishin, A.M.; Ajamian, E.; Zhang, L.; Rouiller, I.; Bostina, M.; Cygler, M. Protein-protein interactions in the beta-oxidation part of the phenylacetate utilization pathway: crystal structure of the PaaF-PaaG hydratase-isomerase complex (2012), J. Biol. Chem., 287, 37986-37996.
Organisms: Thermus thermophilus
Natural substrates and products: 2-(1,2-epoxy-1,2-dihydrophenyl)acetyl-CoA <=> 2-oxepin-2(3H)-ylideneacetyl-CoA
Subunits: homotrimer (3 * 30000, SDS-PAGE); homotrimer (3 * 28779, MALDI-TOF mass spectrometry)
Molecular weight: 28779 Da (3 * 28779, MALDI-TOF mass spectrometry); 30000 Da (3 * 30000, SDS-PAGE)
Crystal structure: sitting drop vapor diffusion method, using 0.1 M sodium citrate, pH 5.5, 0.2 M sodium acetate, and 5% (w/w) PEG 4000
Purification: Ni-NTA beads chromatography and Superdex 200 gel filtration

Enzyme: EC 5.3.3.18: 2-(1,2-epoxy-1,2-dihydrophenyl)acetyl-CoA isomerase.
Class: Isomerases > Intramolecular oxidoreductases > Transposing C=C bonds
Synonyms: paaG
BRENDA pathways: phenylacetate degradation (aerobic)
MetaCyc pathways: phenylacetate degradation I (aerobic)
Ismail 2003, Protein: paaG (P77467)
Ismail 2003, Names used: paaG
Teufel 2010, Names used: paaG [Pseudomonas sp.]
Kichise 2009, Protein: TTHA0290 (Q5SLK3) [Thermus thermophilus, Thermus thermophilus HB8 / ATCC 27634 / DSM 579]
Grishin 2012, Names used: paaG